beta-tubulin-glutamate ligase
Rhea reaction RHEA:69196

Enzyme classification: EC 6.3.2.62, beta-tubulin-glutamate ligase
Equation: L-glutamyl-[beta-tubulin] + L-glutamate + ATP = gamma-L-glutamyl-L-glutamyl-[beta-tubulin] + ADP + phosphate + H(+)
Left side:
- L-glutamyl-[beta-tubulin]: GENERIC:17629; reactive part L-glutamate residue (CHEBI:29973)
- L-glutamate [L-glutamate(1−)]: CHEBI:29985; formula C5H8NO4, charge -1; SMILES [NH3+][C@@H](CCC(=O)[O-])C(=O)[O-]
- ATP [ATP(4−)]: CHEBI:30616; formula C10H12N5O13P3, charge -4; SMILES Nc1ncnc2c1ncn2[C@@H]1O[C@H](COP(=O)([O-])OP(=O)([O-])OP(=O)([O-])[O-])[C@@H](O)[C@H]1O
Right side:
- gamma-L-glutamyl-L-glutamyl-[beta-tubulin]: GENERIC:17631; reactive part gamma-L-glutamyl-L-glutamate residue (CHEBI:143622)
- ADP [ADP(3−)]: CHEBI:456216; formula C10H12N5O10P2, charge -3; SMILES Nc1ncnc2c1ncn2[C@@H]1O[C@H](COP(=O)([O-])OP(=O)([O-])[O-])[C@@H](O)[C@H]1O
- phosphate [hydrogenphosphate]: CHEBI:43474; formula HO4P, charge -2; SMILES O=P([O-])([O-])O
- H(+) [hydron]: CHEBI:15378; formula H, charge 1; SMILES [H+]
Reaction SMILES (left to right): *N[C@@H](CCC(=O)[O-])C(*)=O.[NH3+][C@@H](CCC(=O)[O-])C(=O)[O-].NC1=NC=NC2=C1N=CN2[C@@H]1O[C@H](COP(=O)([O-])OP(=O)([O-])OP(=O)([O-])[O-])[C@@H](O)[C@H]1O>>*N[C@@H](CCC(=O)N[C@@H](CCC(=O)[O-])C(=O)[O-])C(*)=O.NC1=NC=NC2=C1N=CN2[C@@H]1O[C@H](COP(=O)([O-])OP(=O)([O-])[O-])[C@@H](O)[C@H]1O.O=P([O-])([O-])O.[H+]
Status: approved, chemically balanced.
Gene Ontology function: GO:0106437 protein-glutamic acid ligase activity, initiating
Cross-references: MetaCyc RXN-20876
Specific form of: L-glutamyl-[tubulin] + L-glutamate + ATP = gamma-L-glutamyl-L-glutamyl-[tubulin] + ADP + phosphate + H(+) (RHEA:69192)

Literature: PMID:25957412, PMID:15890843, PMID:10564646, PMID:18045879, PMID:16901895, PMID:17499049, PMID:1720781, PMID:9622491
